D-Galactosyl-1,4-beta-D-glucosyl-R (cpd12499) in ModelSEED biochemistry

formula C12H21O11R, charge 0, mass 342.0; SMILES *O[C@@H]1O[C@H](CO)[C@@H](O[C@@H]2O[C@H](CO)[C@H](O)[C@H](O)[C@H]2O)[C@H](O)[C@H]1O

Synonyms: D-Galactosyl-(1->4)-beta-D-glucosyl-R; a beta-D-galactosyl-(1->4)-beta-D-glucosyl derivative; a type 6 histo-blood group antigen precursor disaccharide; beta-D-Gal-(1->4)-beta-D-Glc-OR; beta-D-Galactosyl-(1->4)-beta-D-glucosyl-R; beta-D-galactosyl-(1,4)-beta-D-glucosyl-R; beta-D-galactosyl-1,4-beta-D-glucosyl-R; beta-Gal-14-beta-Glc-R

KEGG C04247; MetaCyc D-GALACTOSYL-14-BETA-D-GLUCOSYL-R, beta-Gal-14-beta-Glc-R; ChEBI 140303

Consumed in:
- UDP-galactose + D-Galactosyl-1,4-beta-D-glucosyl-R <=> UDP + H+ + D-Galactosyl-1,3-beta-D-galactosyl-1,4-beta-D-glucosyl-R (rxn06690, EC 2.4.1.179)
- D-Galactosyl-1,4-beta-D-glucosyl-R + UDP-D-galactopyranose <=> UDP + H+ + D-Galactosyl-1,3-beta-D-galactosyl-1,4-beta-D-glucosyl-R (rxn42341, EC 2.4.1.179)
- D-Galactosyl-1,4-beta-D-glucosyl-R + GDP-beta-L-fucose <=> GDP + H+ + Type-6-H-Antigen (rxn44512)